A biochemical reaction

## Equation
Aldehyde + Quinone + H2O <=> Carboxylate + Hydroquinone

## Compounds
H2O (C00001, H2O)
Carboxylate (C00060, CO2R)
Aldehyde (C00071, CHOR)
Quinone (C15602)
Hydroquinone (C15603)

## Substrate-product pairs
Carboxylate / Aldehyde (RC00071)

This reaction is aldehyde:quinone oxidoreductase.
KEGG reaction R10911

## Enzymes
1.2.99.4 Transferred to (EC 1.2.5.2)

## Comment
general reaction

## Cross-references
RHEA: 13884
